NAD(+) biosynthesis in Salmonella newport (strain SL254)

Class: Cofactor biosynthesis

Sub-pathway: NAD(+) from deamido-NAD(+) (ammonia route)
Step 1 of 1: NH(3)-dependent NAD(+) synthetase, gene nadE (SNSL254_A1424), UniProt B4T4K7, EC 6.3.1.5
  deamido-NAD(+) + NH4(+) + ATP = AMP + diphosphate + NAD(+) + H(+) [RHEA:21188]
  Function: Catalyzes the ATP-dependent amidation of deamido-NAD to form NAD. Uses ammonia as a nitrogen source.
  Evidence for the pathway: by sequence model

Sub-pathway: nicotinate D-ribonucleotide from nicotinate
Step 1 of 1: Nicotinate phosphoribosyltransferase, gene pncB (SNSL254_A1041), UniProt B4T172, EC 6.3.4.21
  5-phospho-alpha-D-ribose 1-diphosphate + nicotinate + ATP + H2O = nicotinate beta-D-ribonucleotide + ADP + phosphate + diphosphate [RHEA:36163]
  Evidence for the pathway: by sequence model

Sub-pathway: quinolinate from iminoaspartate
Step 1 of 1: Quinolinate synthase, gene nadA (SNSL254_A0820), UniProt B4SZF9, EC 2.5.1.72
  iminosuccinate + dihydroxyacetone phosphate => quinolinate + phosphate + 2 H2O + H(+) [RHEA:25888]
  Cofactors: [4Fe-4S] cluster
  Location: Cytoplasm
  Evidence for the pathway: by sequence model
